IL11: pathway-derived functional interactions
Reactome functional interaction network. Organism: Homo sapiens.

- IL11 is functionally linked, without direction, to [same complex, shared input] IL11RA, IL6ST, JAK1, JAK2.